PRP2 (SGD:S000005294)
GO-CAM causal activity model. Organism: Saccharomyces cerevisiae S288C.

Annotated activities:
- PRP2 has ATP-dependent protein-RNA complex displacement activity [direct assay: PMID 28864812]
- PRP2 acts in snoRNA splicing [mutant phenotype: PMID 24442613]
- PRP2 acts in generation of catalytic spliceosome for first transesterification step [direct assay: PMID 8943336]
Other statements:
- PRP2 (part of U2-type catalytic step 1 spliceosome) [direct assay: PMID 2251118]